mevastatin
Mus musculus, Comparative Toxicogenomics Database, MeSH C012258

Mevastatin results in increased expression of mRNA:
- Idi1, Msmo1 (PMID 16330322)

Mevastatin results in increased cleavage of protein:
- Srebf1, Srebf2 (PMID 16330322)

Mevastatin results in decreased expression of mRNA:
- Ddit3 (PMID 16330322)

Mevastatin results in increased phosphorylation of protein:
- Eif2ak3 (PMID 16330322)

Mevastatin results in decreased phosphorylation of protein:
- Foxo1 (PMID 33034787)

Mevastatin results in decreased expression of protein:
- Irf4 (PMID 33034787)

Mevastatin results in increased expression of protein:
- Mstn (PMID 33034787)

Interactions in context:
- Mevalonic Acid inhibits the reaction [mevastatin inhibits the reaction [8-((4-chlorophenyl)thio)cyclic-3',5'-AMP results in increased expression of ABCA1 protein]] (PMID 16415093)
- mevastatin inhibits the reaction [BDNF protein results in decreased activity of HU 211] (PMID 20554863)
- mevastatin inhibits the reaction [IFNG results in increased expression of CD40 mRNA] (PMID 17507688)
- EIF2S1 protein modified form inhibits the reaction [mevastatin results in decreased expression of DDIT3 mRNA] (PMID 16330322)
- EIF2S1 protein modified form inhibits the reaction [mevastatin results in increased cleavage of SREBF1 protein] (PMID 16330322)
- EIF2S1 protein modified form inhibits the reaction [mevastatin results in increased expression of IDI1 mRNA] (PMID 16330322)
- EIF2S1 protein modified form inhibits the reaction [mevastatin results in increased expression of MSMO1 mRNA] (PMID 16330322)
- mevastatin results in increased abundance of [Guanosine Triphosphate binds to RAC1 protein] (PMID 16734383)
- Tunicamycin inhibits the reaction [mevastatin results in increased cleavage of XBP1 protein] (PMID 16330322)

Effects on cell and tissue processes:
- farnesyl pyrophosphate inhibits the reaction [mevastatin results in increased apoptotic process], in Macrophages (PMID 9556058)
- geranylgeranyl pyrophosphate inhibits the reaction [mevastatin results in increased apoptotic process], in Macrophages (PMID 9556058)
- mevastatin results in increased apoptotic process, in Macrophages (PMID 9556058)
- mevastatin results in increased apoptotic process, in Osteoclasts (PMID 9556058)
- mevastatin results in increased MAPK cascade, in Macrophages, Cell Line (PMID 16734383)
- mevastatin results in increased negative regulation of lipid transport, in Macrophages, Cell Line (PMID 16415093)
- [mevastatin results in increased negative regulation of lipid transport] which results in decreased export of Cholesterol, in Macrophages, Cell Line (PMID 16415093)
- mevastatin results in decreased positive regulation of cholesterol biosynthetic process (PMID 16330322)
- [mevastatin results in decreased positive regulation of cholesterol biosynthetic process] which results in decreased abundance of Cholesterol (PMID 16330322)
- 22-hydroxycholesterol inhibits the reaction [mevastatin inhibits the reaction [[8-((4-chlorophenyl)thio)cyclic-3',5'-AMP results in increased positive regulation of lipid transport] which results in increased export of Cholesterol]], in Macrophages, Cell Line (PMID 16415093)
- Mevalonic Acid inhibits the reaction [mevastatin inhibits the reaction [[8-((4-chlorophenyl)thio)cyclic-3',5'-AMP results in increased positive regulation of lipid transport] which results in increased export of Cholesterol]], in Macrophages, Cell Line (PMID 16415093)
- mevastatin inhibits the reaction [8-((4-chlorophenyl)thio)cyclic-3',5'-AMP results in increased positive regulation of lipid transport], in Macrophages, Cell Line (PMID 16415093)
- mevastatin inhibits the reaction [8-((4-chlorophenyl)thio)cyclic-3',5'-AMP results in increased positive regulation of lipid transport], in Macrophages, Peritoneal, Cells, Cultured (PMID 16415093)
- mevastatin inhibits the reaction [[8-((4-chlorophenyl)thio)cyclic-3',5'-AMP results in increased positive regulation of lipid transport] which results in increased export of Cholesterol], in Macrophages, Cell Line (PMID 16415093)
- mevastatin inhibits the reaction [[8-((4-chlorophenyl)thio)cyclic-3',5'-AMP results in increased positive regulation of lipid transport] which results in increased export of Cholesterol], in Macrophages, Peritoneal, Cells, Cultured (PMID 16415093)
- mevastatin inhibits the reaction [[8-((4-chlorophenyl)thio)cyclic-3',5'-AMP results in increased positive regulation of lipid transport] which results in increased export of Phospholipids], in Macrophages, Cell Line (PMID 16415093)
